HrcA regulon
Chlorobium chlorochromatii CaD3, RegPrecise 3

Biological process: Heat shock response
Effector: Heat shock
Regulator family: HrcA
Regulator locus tag: Cag_1424
Regulog: HrcA - Chlorobiales
Regulator type: Transcription factor
Regulation mode: repressor
Size: 2 genes in 1 operons
Method: comparative genomics reconstruction; positions are relative to the first gene's start codon

Regulated operons:
- groS-groL. Site: TTAGCACTCTCACCTCGAGAGTGCTAA at -101 (score 7.3). Genes: groS (Cag_1305): Heat shock protein 60 family co-chaperone GroES; groL (Cag_1306): Heat shock protein 60 family chaperone GroEL.
